NuMA-LGN-G-alpha-i-1 complex

Organism: Homo sapiens

Subunits:
Guanine nucleotide-binding protein G(i) subunit alpha-1 (GNAI1, UniProt P63096). Guanine nucleotide-binding proteins (G proteins) function as transducers downstream of G protein-coupled receptors (GPCRs) in numerous signaling cascades. The alpha chain contains the guanine nucleotide binding site and alternates between an active, GTP-bound state and an inactive, GDP-bound state. Signaling by an activated GPCR promotes GDP release and GTP binding. The alpha subunit has a low GTPase activity that converts bound GTP to GDP, thereby terminating the signal. Both GDP release and GTP hydrolysis are modulated by numerous regulatory proteins (PubMed:8774883, PubMed:18434541). Signaling is mediated via effector proteins, such as adenylate cyclase. Inhibits adenylate cyclase activity, leading to decreased intracellular cAMP levels (By similarity). The inactive GDP-bound form prevents the association of RGS14 with centrosomes and is required for the translocation of RGS14 from the cytoplasm to the plasma membrane. Required for normal cytokinesis during mitosis (PubMed:17635935). Required for cortical dynein-dynactin complex recruitment during metaphase (PubMed:22327364).
G-protein-signaling modulator 2 (GPSM2, UniProt P81274). Plays an important role in spindle pole orientation. Interacts and contributes to the functional activity of G(i) alpha proteins. Acts to stabilize the apical complex during neuroblast divisions.
Nuclear mitotic apparatus protein 1 (NUMA1, UniProt Q14980). Highly abundant component of the nuclear matrix where it may serve a non-mitotic structural role, occupies the majority if the nuclear volume. Required for maintenance and establishment of the mitotic spindle poles, functionning as a tether linking bulk microtubules of the spindle to centrosomes. May be involved in coordination of the alignment of the mitotic spindle to the cellular polarity axis, which is a prerequisite for asymmetric cell divisions.